One subsystem of rhto, a genome-scale metabolic model of Rhodotorula toruloides: 6 reactions and 7 genes.

1. acetyl-CoA C-acetyltransferase, EC 2.3.1.9
   2 acetyl-CoA => acetoacetyl-CoA + CoA  (cytoplasm)
   Genes: RHTO_00476 or RHTO_02048 or RHTO_02848 or RHTO_07118
   Note: Included by getModelFromHomology

2. hydroxymethylglutaryl CoA synthase, EC 2.3.3.10
   acetoacetyl-CoA + acetyl-CoA + H2O => 3-hydroxy-3-methylglutaryl-CoA + CoA + H+  (cytoplasm)
   Genes: RHTO_02305
   Note: Included by getModelFromHomology

3. acetyl-CoA C-acetyltransferase, EC 2.3.1.9
   2 acetyl-CoA => acetoacetyl-CoA + CoA  (mitochondrion)
   Genes: RHTO_00476 or RHTO_02048 or RHTO_02848 or RHTO_07118
   Note: Included by getModelFromHomology

4. hydroxymethylglutaryl CoA synthase, EC 2.3.3.10
   acetoacetyl-CoA + acetyl-CoA + H2O => 3-hydroxy-3-methylglutaryl-CoA + CoA + H+  (mitochondrion)
   Genes: RHTO_02305
   Note: Included by getModelFromHomology

5. hydroxymethylglutaryl-CoA lyase, EC 4.1.3.4
   3-hydroxy-3-methylglutaryl-CoA => acetoacetate + acetyl-CoA  (mitochondrion)
   Genes: RHTO_00006
   Note: Included by getModelFromHomology

6. succinyl-CoA:acetoacetate CoA-transferase, EC 2.8.3.5
   acetoacetate + succinyl-CoA <=> acetoacetyl-CoA + succinate  (mitochondrion)
   Genes: RHTO_06125
   Note: Included by getModelFromHomology

Subsystem: Synthesis and degradation of ketone bodies